Pathway figure: Molecular mechanisms of autophagy
Paper: Autophagy in cell death: an innocent convict?. Beth Levine, et al. J Clin Invest. 2005 Oct 1;115(10):2679-2688. PMC1236698, F2
Automatic matches of the figure's words to Homo sapiens gene names (unchecked): ATG13, PI3, ATG14, ATG12, ATG10, ATG5, ATG7, ATG3

Caption: The molecular mechanisms of autophagy. The autophagy (Atg) proteins can be divided into 4 functional groups, including (A) a protein kinase autophagy regulatory complex that responds to upstream signals, including nutrient limitation; (B) a lipid kinase signaling complex that mediates vesicle nucleation; (C) ubiquitin-like protein conjugation pathways that are required for vesicle expansion and completion; and (D) a retrieval pathway required for the disassembly of Atg protein complexes from matured autophagosomes. Shown are the yeast Atg proteins that participate in each functional group. Yeast Atg proteins with known orthologs in higher eukaryotes are underlined. PI, phosphatidylinositol; PI3-P, phosphatidylinositol 3-phosphate; PE, phosphatidylethanolamine.
